VIMP: innate immunity interactions
Curated in InnateDB. Organism: Homo sapiens.

- Phosphorylation of VIMP by SRPK2 (phosphorylation reaction; SRPK2 as enzyme, VIMP as enzyme target). protein kinase assay, PMID 23602568